# Phosphatidylinositol 4-kinase alpha (Phosphatidylinositol 3-kinase VPS34, VPS34, UniProt P22543)

Organism: Saccharomyces cerevisiae S288C
EC: 2.7.1.137

## Function
Phosphatidylinositol 3-kinase required for cytoplasm to vacuole transport (Cvt) and autophagy as a part of the autophagy-specific VPS34 PI3-kinase complex I. This complex is essential to recruit the ATG8-phosphatidylinositol conjugate and the ATG12-ATG5 conjugate to the pre-autophagosomal structure. Also involved in endosome-to-Golgi retrograde transport as part of the VPS34 PI3-kinase complex II. This second complex is required for the endosome-to-Golgi retrieval of PEP1 and KEX2, and the recruitment of VPS5 and VPS7, two components of the retromer complex, to endosomal membranes (probably through the synthesis of a specific pool of phosphatidylinositol 3-phosphate recruiting the retromer to the endosomes). Its activation by VPS15 may lead to the phosphorylation of phosphatidylinositol in the sorting compartment membrane. Finally, it might also be involved in ethanol tolerance and cell wall integrity.

## Reactions catalysed
1-Phosphatidyl-D-myo-inositol + Adenosine triphosphate => 1-phosphatidyl-1D-myo-inositol 4-phosphate + Adenosine diphosphate